RHEA:36187: 1-O-alkyl-2-acyl-sn-glycerol + CDP-ethanolamine = a 1-O-alkyl-2-acyl-sn-glycero-3-phosphoethanolamine + CMP + H(+)

Left side:
- 1-O-alkyl-2-acyl-sn-glycerol [1-alkyl-2-acyl-sn-glycerol]: CHEBI:52595; formula C4H6O4R2, charge 0; SMILES *C(=O)O[C@@H](CO)CO[1*]
- CDP-ethanolamine [CDP-ethanolamine(1−)]: CHEBI:57876; formula C11H19N4O11P2, charge -1; SMILES Nc1ccn([C@@H]2O[C@H](COP(=O)([O-])OP(=O)([O-])OCC[NH3+])[C@@H](O)[C@H]2O)c(=O)n1
Right side:
- a 1-O-alkyl-2-acyl-sn-glycero-3-phosphoethanolamine [1-alkyl-2-acyl-sn-glycero-3-phosphoethanolamine zwitterion]: CHEBI:60520; formula C6H12NO7PR2, charge 0; SMILES *OC[C@H](COP(=O)([O-])OCC[NH3+])OC(*)=O
- CMP [cytidine 5'-monophosphate(2−)]: CHEBI:60377; formula C9H12N3O8P, charge -2; SMILES Nc1ccn([C@@H]2O[C@H](COP(=O)([O-])[O-])[C@@H](O)[C@H]2O)c(=O)n1
- H(+) [hydron]: CHEBI:15378; formula H, charge 1; SMILES [H+]
Reaction SMILES (left to right): *C(=O)O[C@@H](CO)CO[1*].NC1=NC(=O)N([C@@H]2O[C@H](COP(=O)([O-])OP(=O)([O-])OCC[NH3+])[C@@H](O)[C@H]2O)C=C1>>*OC[C@H](COP(=O)([O-])OCC[NH3+])OC(*)=O.NC1=NC(=O)N([C@@H]2O[C@H](COP(=O)([O-])[O-])[C@@H](O)[C@H]2O)C=C1.[H+]
Status: approved, chemically balanced.
Cross-references: KEGG R06364
General form of 2 reaction(s):
- 1-O-hexadecyl-2-(5Z,8Z,11Z,14Z-eicosatetraenoyl)-sn-glycerol + CDP-ethanolamine = 1-O-hexadecyl-2-(5Z,8Z,11Z,14Z-eicosatetraenoyl)-sn-glycero-3-phosphoethanolamine + CMP + H(+) (RHEA:80239)
- 1-O-hexadecyl-2-(9Z-octadecenoyl)-sn-glycerol + CDP-ethanolamine = 1-O-hexadecyl-2-(9Z-octadecenoyl)-sn-glycero-3-phosphoethanolamine + CMP + H(+) (RHEA:80243)

Enzymes curated in Swiss-Prot (4 proteins, 4 organisms):
- Bos taurus (Bovine): SELENOI, Ethanolaminephosphotransferase 1 (Q17QM4; physiological direction left-to-right; by similarity)
- Homo sapiens (Human): SELENOI, Ethanolaminephosphotransferase 1 (Q9C0D9; physiological direction left-to-right; curator inference; PMID:29500230)
- Mus musculus (Mouse): Selenoi, Ethanolaminephosphotransferase 1 (Q80TA1; physiological direction left-to-right; curator inference; PMID:38582453)
- Pongo abelii (Sumatran orangutan) (Pongo pygmaeus abelii): SELENOI, Ethanolaminephosphotransferase 1 (Q5NV96; physiological direction left-to-right; by similarity)

Literature: PMID:32576654
